MNXR199318: lipopolysaccharide core heptose(I) kinase

Reaction: alpha-Hep-(1->3)-alpha-Hep-(1->5)-[alpha-Kdo-(2->4)]-alpha-Kdo-(2->6)-lipid A (E. coli) + ATP = alpha-Hep-(1->3)-4-O-phospho-alpha-Hep-(1->5)-[alpha-Kdo-(2->4)]-alpha-Kdo-(2->6)-lipid A (E. coli) + H(+) + ADP
Mass and charge balanced.
Compounds:
- alpha-Hep-(1->3)-alpha-Hep-(1->5)-[alpha-Kdo-(2->4)]-alpha-Kdo-(2->6)-lipid A (E. coli) (MNXM1363945; metacycM:CPD0-930), C124H220N2O51P2, charge -6, SMILES CCCCCCCCCCCCCC(=O)O[C@H](CCCCCCCCCCC)CC(=O)O[C@@H]1[C@@H](NC(=O)C[C@@H](CCCCCCCCCCC)OC(=O)CCCCCCCCCCC)[C@H](OC[C@H]2O[C@H](OP(=O)([O-])[O-])[C@H](NC(=O)C[C@H](O)CCCCCCCCCCC)[C@@H](OC(=O)C[C@H](O)CCCCCCCCCCC)[C@@H]2O)O[C@H](CO[C@]2(C(=O)[O-])C[C@@H](O[C@]3(C(=O)[O-])C[C@@H](O)[C@@H](O)[C@@H]([C@H](O)CO)O3)[C@@H](O[C@H]3O[C@H]([C@@H](O)CO)[C@@H](O)[C@H](O[C@H]4O[C@H]([C@H](O)CO)[C@@H](O)[C@H](O)[C@@H]4O)[C@@H]3O)[C@@H]([C@H](O)CO)O2)[C@H]1OP(=O)([O-])[O-]
- ATP (MNXM3; chebi:30616), C10H12N5O13P3, charge -4, SMILES NC1=NC=NC2=C1N=CN2[C@@H]1O[C@H](COP(=O)([O-])OP(=O)([O-])OP(=O)([O-])[O-])[C@@H](O)[C@H]1O
- alpha-Hep-(1->3)-4-O-phospho-alpha-Hep-(1->5)-[alpha-Kdo-(2->4)]-alpha-Kdo-(2->6)-lipid A (E. coli) (MNXM1559486; metacycM:CPD-24487), C124H219N2O54P3, charge -8, SMILES CCCCCCCCCCCCCC(=O)O[C@H](CCCCCCCCCCC)CC(=O)O[C@@H]1[C@@H](NC(=O)C[C@@H](CCCCCCCCCCC)OC(=O)CCCCCCCCCCC)[C@H](OC[C@H]2O[C@H](OP(=O)([O-])[O-])[C@H](NC(=O)C[C@H](O)CCCCCCCCCCC)[C@@H](OC(=O)C[C@H](O)CCCCCCCCCCC)[C@@H]2O)O[C@H](CO[C@]2(C(=O)[O-])C[C@@H](O[C@]3(C(=O)[O-])C[C@@H](O)[C@@H](O)[C@@H]([C@H](O)CO)O3)[C@@H](O[C@H]3O[C@H]([C@@H](O)CO)[C@@H](OP(=O)([O-])[O-])[C@H](O[C@H]4O[C@H]([C@H](O)CO)[C@@H](O)[C@H](O)[C@@H]4O)[C@@H]3O)[C@@H]([C@H](O)CO)O2)[C@H]1OP(=O)([O-])[O-]
- H(+) (MNXM1; mnx:PROTON), H, charge 1, SMILES [H+]
- ADP (MNXM40333; chebi:456216), C10H12N5O10P2, charge -3, SMILES NC1=NC=NC2=C1N=CN2[C@@H]1O[C@H](COP(=O)([O-])OP(=O)([O-])[O-])[C@@H](O)[C@H]1O
EC numbers: 2.7.1.235 (lipopolysaccharide core heptose(I) kinase)

The same reaction in each source database:
- MetaCyc RXN-22461: alpha-Hep-(1->3)-alpha-Hep-(1->5)-[alpha-Kdo-(2->4)]-alpha-Kdo-(2->6)-lipid A (E. coli) + ATP => alpha-Hep-(1->3)-4-O-phospho-alpha-Hep-(1->5)-[alpha-Kdo-(2->4)]-alpha-Kdo-(2->6)-lipid A (E. coli) + ADP + H+
